Text mining of the figure suggests these Homo sapiens genes: PRKAB1, PRKAA1, PRKAG3, WNT11, PRKAA2, PRKAG2, PRKAG1, WNT5B, PRKAB2, WNT10A, TCF7L2, WNT3A, PRKACA, PRKAR2B, WNT9B, PRKAR1B, WNT10B, WNT9A, PRKAR1A, WNT2B, WNT8B, PRKAR2A, PRKACG, WNT8A, WNT3, WNT16, WNT6, WNT2, WNT1, WNT7B, WNT4, PRKACB, WNT7A, WNT5A

Caption: A diagram shows the existence of positive feedback between the Wnt and GLP-1/cAMP signaling pathways in the brainstem and hypothalamus. In the brainstem, β-cat/TCF7L2 positively regulates gcg expression and the production of GLP-1, which inhibits food intake at least partially by attenuating hypothalamic AMPK activity (). GLP-1 also stimulates brain Wnt activity via increasing β-cat Ser675 phosphorylation and, possibly, TCF7L2 production. In the brainstem, this leads to increased gcg expression (positive feedback), whereas in hypothalamic neurons this is among the anorectic effects of GLP-1. How the hypothalamic Wnt activation modulates peripheral glucose homeostasis and insulin signaling is currently unknown. (A high-quality color representation of this figure is available in the online issue.)
Paper: The Wnt Signaling Pathway Effector TCF7L2 Controls Gut and Brain Proglucagon Gene Expression and Glucose Homeostasis. Weijuan Shao, et al. Diabetes. 2013 Mar;62(3):789-800. PMC3581223, FIG. 7
Pathway figure: Diagram shows the existence of positive feedback between the Wnt and GLP-1/cAMP signaling pathways in the brainstem and hypothalamus
